One subsystem of Haecon_GEMv05, a genome-scale metabolic model of Haemonchus contortus: 2 reactions and 3 genes.

- 2 H2O + NAD+ + D-glucurono-6,3-lactone -> 3 H+ + NADH + D-glucarate in the mitochondria. D-Glucuronolactone:NAD+ Oxidoreductase, Mitochondrial (EC 1.5.1.12), encoded by V3C99_012772 or V3C99_013685 or V3C99_013686. PMID 3779687.
- monodehydroascorbate -> dehydroascorbic acid + H+ in the cytosol. MAR03265 (EC 1.1.1.188), no gene assigned. PMID 11160563.

Genes: V3C99_012772, V3C99_013685, V3C99_013686

Subsystem: Vitamin C metabolism